Organism: Bacillus velezensis (strain DSM 23117 / BGSC 10A6 / LMG 26770 / FZB42) (Bacillus amyloliquefaciens subsp. plantarum)

Member: Uronate isomerase, gene uxaC (RBAM_012380), UniProt A7Z3M5, EC 5.3.1.12
  D-glucuronate = D-fructuronate [RHEA:13049]
  aldehydo-D-galacturonate = keto-D-tagaturonate [RHEA:27702]
  Evidence for the pathway: by sequence model

Pathway: pentose and glucuronate interconversion (carbohydrate metabolism) in Bacillus velezensis (strain DSM 23117 / BGSC 10A6 / LMG 26770 / FZB42) (Bacillus amyloliquefaciens subsp. plantarum).
